Carboplatin
Mus musculus, Comparative Toxicogenomics Database, MeSH D016190

Carboplatin results in increased expression of protein:
- Casp3, Casp9 (PMID 18483861)

Carboplatin results in decreased expression of protein:
- Bcl2l1 (PMID 18483861)

Carboplatin results in increased activity of:
- Nfatc4 (PMID 21198546)

Interactions in context:
- Carboplatin inhibits the reaction [1,2-Dimethylhydrazine results in increased phosphorylation of AKT1 protein] (PMID 33190582)
- Carboplatin promotes the reaction [Pulsatilla saponin A inhibits the reaction [1,2-Dimethylhydrazine results in increased phosphorylation of AKT1 protein]] (PMID 33190582)
- Pravastatin inhibits the reaction [Carboplatin results in increased activity of and results in increased phosphorylation of AKT1 protein] (PMID 18483861)
- Pulsatilla saponin A promotes the reaction [Carboplatin inhibits the reaction [1,2-Dimethylhydrazine results in increased phosphorylation of AKT1 protein]] (PMID 33190582)
- [Carboplatin co-treated with 1,2-Dimethylhydrazine] results in increased expression of CASP3 protein (PMID 33190582)
- Carboplatin promotes the reaction [[Pulsatilla saponin A co-treated with 1,2-Dimethylhydrazine] results in increased expression of CASP3 protein] (PMID 33190582)
- Pravastatin inhibits the reaction [Carboplatin results in increased expression of CASP3 protein] (PMID 20368269)
- Pulsatilla saponin A promotes the reaction [[Carboplatin co-treated with 1,2-Dimethylhydrazine] results in increased expression of CASP3 protein] (PMID 33190582)
- Carboplatin inhibits the reaction [1,2-Dimethylhydrazine results in increased expression of CCND1 protein] (PMID 33190582)
- Carboplatin promotes the reaction [Pulsatilla saponin A inhibits the reaction [1,2-Dimethylhydrazine results in increased expression of CCND1 protein]] (PMID 33190582)
- Pulsatilla saponin A promotes the reaction [Carboplatin inhibits the reaction [1,2-Dimethylhydrazine results in increased expression of CCND1 protein]] (PMID 33190582)
- HMOX1 protein inhibits the reaction [Carboplatin results in increased activity of NFATC4] (PMID 21198546)
- Carboplatin inhibits the reaction [1,2-Dimethylhydrazine results in increased expression of MKI67 protein] (PMID 33190582)
- Carboplatin promotes the reaction [Pulsatilla saponin A inhibits the reaction [1,2-Dimethylhydrazine results in increased expression of MKI67 protein]] (PMID 33190582)
- Pulsatilla saponin A promotes the reaction [Carboplatin inhibits the reaction [1,2-Dimethylhydrazine results in increased expression of MKI67 protein]] (PMID 33190582)
- STAT6 gene mutant form inhibits the reaction [Carboplatin results in decreased expression of PDCD1LG2] (PMID 21765211)
- SLC31A1 gene mutant form results in decreased susceptibility to Carboplatin (PMID 16847145)
- SLC31A1 protein results in increased uptake of Carboplatin (PMID 16847145, 19509135)
- SLC31A2 protein results in decreased uptake of Carboplatin (PMID 19509135)
- XPC results in decreased susceptibility to Carboplatin (PMID 19372135)

Effects on cell and tissue processes:
- Carboplatin results in increased apoptotic process, in Heart (PMID 18483861)
- Carboplatin results in increased apoptotic process, in Myocytes, Cardiac (PMID 18483861)
- Carboplatin results in increased apoptotic process, in Kidney (PMID 21198546)
- Carboplatin results in increased apoptotic process, in Hematopoietic Stem Cells (PMID 22302033)
- cobaltiprotoporphyrin inhibits the reaction [Carboplatin results in increased apoptotic process], in Kidney (PMID 21198546)
- palbociclib inhibits the reaction [Carboplatin results in increased apoptotic process], in Hematopoietic Stem Cells (PMID 22302033)
- Pravastatin inhibits the reaction [Carboplatin results in increased apoptotic process], in Myocytes, Cardiac (PMID 18483861)
- tin protoporphyrin IX inhibits the reaction [cobaltiprotoporphyrin inhibits the reaction [Carboplatin results in increased apoptotic process]], in Kidney (PMID 21198546)
- Carboplatin inhibits the reaction [1,2-Dimethylhydrazine results in increased cell population proliferation], in Colon (PMID 33190582)
- Carboplatin promotes the reaction [Pulsatilla saponin A inhibits the reaction [1,2-Dimethylhydrazine results in increased cell population proliferation]], in Colon (PMID 33190582)
- Carboplatin results in decreased cell population proliferation, in Hematopoietic Stem Cells (PMID 22302033)
- palbociclib inhibits the reaction [Carboplatin results in decreased cell population proliferation], in Hematopoietic Stem Cells (PMID 22302033)
- Pulsatilla saponin A promotes the reaction [Carboplatin inhibits the reaction [1,2-Dimethylhydrazine results in increased cell population proliferation]], in Colon (PMID 33190582)
- Carboplatin results in increased positive regulation of cell death, in Hepatocytes, Cells, Cultured (PMID 31978392)
- Carboplatin results in increased response to oxidative stress, in Heart (PMID 18483861)
- Carboplatin results in increased response to oxidative stress, in Myocytes, Cardiac (PMID 18483861)
- Pravastatin inhibits the reaction [Carboplatin results in increased response to oxidative stress], in Heart (PMID 18483861)
- Pravastatin inhibits the reaction [Carboplatin results in increased response to oxidative stress], in Myocytes, Cardiac (PMID 18483861)
